Plasma estradiol, increased leads to Persistent vaginal cornification
Key event relationship 3718, AOP-Wiki
Upstream event: Plasma estradiol, increased
Downstream event: Persistent vaginal cornification

Taxa (evidence): Placental Mammals (moderate)
Life stages: Adult, reproductively mature (moderate)
Sex: Female (high)

Part of:
- Activation, estrogen receptor alpha leads to persistent vaginal cornification via increased kisspeptin release (AOP 623)

Description:
Estradiol (E2) is a key signalling estrogen hormone in the hypothalamic–pituitary-gonadal (HPG) axis in the estrus cycle of female rodents.
The estrus cycle is a coordinated series of changes that results in fertility in rodents through hormone signaling, including Progesterone, Estradiol, Luteinizing Hormone, and Follicle-Stimulating Hormone, in order to progress through metestrus, diestrus, proestrus, and estrous phases over a period of 4-5 days in rodents, inducing changes in changes to the uterus and vagina (for review see Miller and Takahashi 2014; Swift et al. 2024). In proestrus, increased estradiol levels occur, and physiological changes include ovarian follicle development and the thickening of the uterine wall in preparation for potential pregnancy. In estrus, a surge in luteinizing hormone levels occur, and ovulation of the mature egg. Metestrus is a short transition between estrus and diestrus, features an increase in progesterone levels, and development of the corpus luteum begins in preparation for pregnancy. Diestrus includes continued high levels of progesterone and further development of the corpus luteum; if pregnancy does not occur the corpus luteum regresses and resetting of the cycle occurs.
Vaginal cornification occurs in response to increased estradiol during estrus, and is characterized by development of a keratinized cell layer (Goldman et al. 2007). Persistent vaginal cornification occurs due to a disruption of the estrus cycle resulting in a prolonged estrus period, and a failure to ovulate.

Evidence collection:
This Key Event Relationship was part of an Environmental Protection Agency effort to develop AOPs that establish scientifically supported causal linkages between alternative endpoints measured using new approach methodologies (NAMs) and guideline apical endpoints measured in Tier 1 and Tier 2 test guidelines (U.S. EPA, 2025) employed by the Endocrine Disruptor Screening Program (EDSP). A series of key events that represent significant, measurable, milestones connecting molecular initiation to apical endpoints indicative of adversity were identified based on scientific review articles and empirical studies. Additionally, scientific evidence supporting the causal relationships between each pair of key events was assembled and evaluated. The present effort focused primarily on empirical studies with laboratory rodents and other mammals.
Empirical studies are focused on increased plasma estradiol and resulting persistent vaginal cornification, in support of development of AOP 623.
Authors of KER 3718 did a further evaluation of published peer-reviewed literature to provide additional evidence in support of the key event relationship. The literature used to support this KER began with the test guidelines and followed to primary, secondary, and/or tertiary works concerning the relevant underlying biology. In addition, search engines were used to target journal articles with term ‘Estradiol’ and ‘Persistent vaginal cornification’ to locate representative empirical studies that support the key event relationship.
Following initial human effort in AOP development, artificial Intelligence (AI)-assisted literature search and synthesis, using EPA-AI GPT5, was used to identify additional literature, and draft Uncertainties and Inconsistencies content of this KER page. Additionally, EPA-AI GPT5 was also used to check for additional text improvement in other sections. All content generated through this process were reviewed and verified by the KER author against literature sources, prior to inclusion.

Biological plausibility:
Increased plasma estradiol and resulting persistent vaginal cornification have been studied in laboratory mammals by addition of various forms of estradiol (e.g. 17beta-estradiol; Kimura 1975; Buchannan et al. 1998; Cooke et al. 1998; Laws et al. 2000; Matsui et al. 2001; Matsuda et al. 2004) and toxicants with endocrine disrupting properties (Ruiz et al. 1996). Studies involving dosing laboratory mammals with various forms of estradiol (e.g. 17beta-estradiol) are supportive of the mechanism of increases in exposure to estradiol compounds causing persistent vaginal cornification. Increased estradiol has been shown to lead to vaginal cornification by binding to estrogen receptors in the epithelium and stroma, leading to proliferation of epithelia cells and production of keratin proteins, with neonatal exposure to estrogen compounds one factor leading to persistent vaginal cornification (Buchanan et al. 1998; Cooke et al. 1998; Masui et al. 2001; Matsuda et al. 2004).

Empirical evidence:
Species | Duration | Dose | Increased plasma estradiol? | Persistent vaginal cornification? | Summary | Citation
Mice (Mus musculus) | ~30 days | 50 ug 17B-estradiol daily, injected day 15 or day 17. | yes | yes | Mice fetuses injected with estradiol led to increased frequency of persistent vaginal cornification. | Kimura (1975)
Rats (Rattus norvegicus) | 9 days | 4 mg/0.2 ml oil Mifepristone daily | yes | yes | Female rats injected with Mifepristone had statistically significant increased plasma estradiol leading to persistent vaginal cornification in all injected animals. | Ruiz et al. (1996)
Mice (Mus musculus) | 72 hours | 100 ng 17B-estradiol daily, three times. | yes | yes | Female mice injected with estradiol led to vaginal cornification, with tissues with both epithelial (E) and stroma (S) ERα having highest cornification. | Buchanan et al. (1998)
Mice (Mus musculus) | 72 hours | 100 ng 17B-estradiol daily, three times. | yes | yes | Only female mice injected with estradiol with both epithelial (E) and stroma (S) ERα led to vaginal cornification. | Cooke et al. (1998)
Rats (Rattus norvegicus) | 11 days | 0.005 mg/kg/d 17B-estradiol, 0.001, 0.01, 0.1 mg/kg/d ethynyl estradiol | yes | yes | All female rats injected with 17B-estradiol or 0.01, 0.1 mg/kg/d ethynyl estradiol led to persistent vaginal cornification | Laws et al. (2000)
Mice (Mus musculus) | 55 days | 20 ug/g 17B-estradiol daily for 5 days | yes | yes | All female mice injected with estradiol led to persistent vaginal cornification. | Masui et al. (2001)
Mice (Mus musculus) | 45 days | 0.01, 0.1, 1, 10, 100 ug 17B-estradiol daily for 5 days | yes | yes | All female mice injected with 10, 100 ug estradiol led to persistent vaginal cornification. | Matsuda et al. (2004)

Uncertainties and inconsistencies:
Uncertainties and Inconsistencies
- Detecting persistent vaginal cornification versus normal vaginal cornification.
- Increased estradiol levels leading to vaginal cornification are part of a normal estrus cycle. In order to detect persistent vaginal cornification in laboratory rodents, vaginal smears should be taken daily at the same time of day in order to detect persistent vaginal cornification leading to a prolonged estrus cycle (Goldman et al. (2007); Miller and Takahashi (2014); Swift et al. (2024); US EPA (2011)).
- Strain effects
- Some laboratory rodent strains are less responsive to administered doses. OECD (2007) recommends use of commonly used laboratory rodent strains (i.e. Sprague-Dawley and Wistar strains of rats) with demonstrated responses in reproductive organs.
- Endpoint sensitivity
- Persistent vaginal cornification is sometimes used as indicator of estrogen disrupting compounds to adversely affect reproductive cycles. Organisms will sometimes show adverse effects for some endpoints (i.e. early increased uterine weight, early vaginal opening) but not others, recommending the use of monitoring multiple endpoints for adverse effects in laboratory rats (Laws et al. 2000).
- Hormone confounding effects
- Estrus cycle is influenced by a variety of hormones (i.e. progesterone), with vaginal cornification not exclusively caused by increased estradiol in laboratory rats (Ruiz et al. 1996).

Taxonomic applicability:
Life Stage: Applies to adult, reproductively mature.
Sex: Applies to females as specific to ovaries.
Taxonomic: Vaginal cornification is primarily studied in laboratory rodents. Plausible for placental mammals that have an estrus cycle.

References:
Buchanan DL, Kurita T, Taylor JA, Lubahn DB, Cunha GR, Cooke PS. 1998. Role of stromal and epithelial estrogen receptors in vaginal epithelial proliferation, stratification, and cornification. Endocrinology 139(10): 4345-4352.
Cooke PS, Buchanan DL, Lubahn DB, Cunha GR. 1998. Mechanism of Estrogen Action: Lessons from the Estrogen Receptor-α Knockout Mouse. Biology of Reproduction 59(3): 470–475.
Goldman JM, Murr AS and Cooper RL. 2007. The rodent estrous cycle: characterization of vaginal cytology and its utility in toxicological studies. Birth Defects Research (Part B) 80: 84-97.
Kimura T. 1975. Persistent vaginal cornification in mice treated with estrogen prenatally. Endocrinologia Japonica 22(6): 497-502.
Laws SC, Carey SA, Ferrell JM, Bodman GJ, Cooper RL. 2000. Estrogenic activity of octylphenol, nonylphenol, bisphenol A and methoxychlor in rats. Toxicological Sciences 54(1):154-167.
Masui F, Matsuda M, Akazome Y, Imaoka T, Mori T. 2001. Prevention of neonatal estrogen imprinting by vitamin A as indicated by estrogen receptor expression in the mouse vagina. Cell Tissue Research 306(3): 441-447.
Matsuda M, Masui F, Mori T. Neonatal estrogenization leads to increased expression of cellular retinol binding protein 2 in the mouse reproductive tract. 2004. Cell Tissue Research 316(1): 131-139.
Miller, B.H. and Takahashi, J.S. 2014. Central circadian control of female reproductive function. Frontiers in Endocrinology 4(1): 195.
Organisation for Economic Co-operation and Development. 2007. Test No. 440: Uterotrophic Bioassay in Rodents: A short-term screening test for oestrogenic properties, OECD Guidelines for the Testing of Chemicals, Section 4, OECD Publishing, Paris. https://ntp.niehs.nih.gov/sites/default/files/iccvam/suppdocs/feddocs/oecd/oecdtg440.pdf (retrieved 6 May2026).
Ruiz A, Aguilar R, Tebar AM, Gaytan F, Sanchez-Criado JE. 1996. RU486-treated rats show endocrine and morphological responses to therapies analogous to responses of women with polycystic ovary syndrome treated with similar therapies. Biology of Reproduction 55(6): 1284-1291.
Swift, K.M., Gary, N.C., and Urbanczyk, P.J. 2024. On the basis of sex and sleep: the influence of the estrous cycle and sex on sleep-wake behavior. Frontiers in Neuroscience 18:1426189.
US Environmental Protection Agency (EPA). 2011. Endocrine disruptor screening program. Pubertal development and thyroid function in intact juvenile/ female rats assay. OCSPP Guideline 890.1450. Standard evaluation procedure. https://www.epa.gov/sites/default/files/2015-07/documents/final_890.1450_female_pubertal_assay_sep_8.24.11.pdf (retrieved 19 Jan 2026)
U.S. Environmental Protection Agency. 2025. EDSP Test Guidelines and Guidance Document. https://www.epa.gov/test-guidelines-pesticides-and-toxic-substances/edsp-test-guidelines-and-guidance-document (retrieved 25 July 2025).
Italics indicate edits from John Frisch February 2026. A full list of updates can be found in the Change Log on the View History page.